Hypertension Induced by VEGF Signaling Pathway Inhibition: Mechanisms and Potential Use as a Biomarker
Hypertension Induced by VEGF Signaling Pathway Inhibition: Mechanisms and Potential Use as a Biomarker. Emily S. Robinson, et al. Semin Nephrol. ;30(6):591-601. PMC3058726, Figure 4

VEGF blockade induces endothelial dysfunction because autocrine VEGF is required for endothelial cell health. This results in the inhibition of VEGF-dependent vasodilatory pathways such as NO and PGI2, as well as the possible upregulation of vasoconstrictive pathways such as endothelin-1 (ET-1). Together with the loss of microvascular capillary density through capillary rarefaction, these mechanisms cause systemic vasoconstriction, resulting in increased afterload and hypertension. Endothelial dysfunction and VEGF blockade also resets the pressure-natriuresis relationship resulting in inadequate renal sodium excretion in the face of elevated blood pressure. Finally, VEGF blockade may also block VEGFR-3 expressed on endothelial cells, decreasing lymphangiogenesis and reducing the capacity of the lymphatic network to buffer sodium and extracellular fluid (ECF) volume. Both of these latter two mechanisms will contribute to volume overload and exacerbate blood pressure rise.

Candidate Homo sapiens genes, from OCR of the figure and alias matching: VEGFA, EDN1, PGF, VEGFB, VEGFC, VEGFD
